Pyridoxine 5'-phosphate biosynthesis in Nitrosococcus oceani (strain ATCC 19707 / BCRC 17464 / JCM 30415 / NCIMB 11848 / C-107)

Class: Cofactor biosynthesis

Sub-pathway: pyridoxine 5'-phosphate from D-erythrose 4-phosphate
Step 5 of 5: Pyridoxine 5'-phosphate synthase, gene pdxJ (Noc_0795), UniProt Q3JCY8, EC 2.6.99.2
  3-amino-2-oxopropyl phosphate + 1-deoxy-D-xylulose 5-phosphate = pyridoxine 5'-phosphate + phosphate + 2 H2O + H(+) [RHEA:15265]
  Location: Cytoplasm
  Function: Catalyzes the complicated ring closure reaction between the two acyclic compounds 1-deoxy-D-xylulose-5-phosphate (DXP) and 3-amino-2-oxopropyl phosphate (1-amino-acetone-3-phosphate or AAP) to form pyridoxine 5'-phosphate (PNP) and inorganic phosphate.
  Evidence for the pathway: by sequence model
